MNXR114934: phenylacetone monooxygenase

Reaction: NAD(P) + benzyl acetate + H2O = NAD(P)H + phenylacetone + O2
Not balanced or not checked.
Compounds:
- NAD(P) (MNXM137; metacycM:NAD-P-OR-NOP), C21H25N7O14P2*, charge -1, SMILES [*]O[C@@H]1[C@H](O)[C@@H](COP(=O)([O-])OP(=O)([O-])OC[C@H]2O[C@@H]([N+]3=CC=CC(C(N)=O)=C3)[C@H](O)[C@@H]2O)O[C@H]1N1C=NC2=C(N)N=CN=C21
- benzyl acetate (MNXM3217; chebi:52051), C9H10O2, charge 0, SMILES CC(=O)OCC1=CC=CC=C1
- H2O (WATER; mnx:WATER), H2O, charge 0, SMILES [H]O[H]
- NAD(P)H (MNXM162231; metacycM:NADH-P-OR-NOP), C21H26N7O14P2*, charge -2, SMILES [*]O[C@@H]1[C@H](O)[C@@H](COP(=O)([O-])OP(=O)([O-])OC[C@H]2O[C@@H](N3C=CCC(C(N)=O)=C3)[C@H](O)[C@@H]2O)O[C@H]1N1C=NC2=C1N=CN=C2N
- phenylacetone (MNXM4774; chebi:52052), C9H10O, charge 0, SMILES CC(=O)CC1=CC=CC=C1
- O2 (MNXM735438; chebi:15379), O2, charge 0, SMILES O=O
EC numbers: 1.14.13.92 (phenylacetone monooxygenase)

The same reaction in each source database:
- MetaCyc 1.14.13.92-RXN: phenylacetone + NAD(P)H + dioxygen + H+ => benzyl acetate + NAD(P)+ + H2O
- ModelSEED rxn17108 (phenylacetone monooxygenase; 1.14.13.92-RXN.c; PAMO; phenylacetone,NADPH:oxygen oxidoreductase): O2 + H+ + Phenylacetone + NADH-P-OR-NOP = H2O + benzylacetate + NAD-P-OR-NOP
